Kinetic measurements of one enzymatic reaction
Homo sapiens: beta-glucosidase (EC 3.2.1.21).
  forward direction; rate law Michaelis-Menten; recombinant; pH 6, 37 °C; kcat/Km(C6-4-Nitrobenzo-2-oxa-1,3-diazole-glucosylceramide) 2.617e+04 ± 500 M^-1 s^-1, concentration(unknown compound) 0.005 mg/ml, kcat 0.121 ± 0.0055 s^-1, Km(C6-4-Nitrobenzo-2-oxa-1,3-diazole-glucosylceramide) 4.64e-06 ± 2.4e-07 M

Reaction: H2O + C6-4-Nitrobenzo-2-oxa-1,3-diazole-glucosylceramide <-> Unknown + beta-D-Glucose (SABIO-RK)
MetaNetX Reaction: MNXR131189